# yybP-ykoY - Vibrionales

Organism: Vibrionales
Source: RegPrecise 3
Regulator type: RNA regulatory element
Genomes: Vibrio vulnificus CMCP6 (3 genes); Vibrio parahaemolyticus RIMD 2210633 (2 genes); Vibrio cholerae O1 biovar eltor str. N16961 (2 genes); Photobacterium profundum SS9 (2 genes); Vibrio fischeri ES114 (2 genes); Vibrio angustum S14 (2 genes); Vibrio salmonicida LFI1238 (3 genes); Vibrio shilonii AK1 (2 genes); Vibrio splendidus LGP32 (2 genes); Vibrio harveyi ATCC BAA-1116 (2 genes)

Regulated gene orthologs, most conserved first:
- COG2119 (hypothetical protein): 10 of 10 genomes (VV1_0988, VP0023, VC0022, PBPRA0058, VF_A0964, VAS14_22332, VSAL_II1080, VSAK1_12657, VS_0035, VIBHAR_00451)
- ykoY (Integral membrane protein TerC): 10 of 10 genomes (VV20239, VPA0856, VCA0546, PBPRA2002, VF_A0278, VAS14_02281, VSAL_II1094, VSAK1_14500, VS_II0779, VIBHAR_05912)
- COG0530 (Inner membrane protein YrbG, predicted calcium/sodium:proton antiporter): 1 of 10 genomes (VV20505)

Regulator family: RF00080
